Regulon: NorR regulon
Species: Shewanella sp W3-18-1
Database: RegPrecise 3
Biological process: Nitrosative stress response
Effector: Nitric oxide
Regulator family: Fis
Regulator locus tag: Sputw3181_0872
Regulog: NorR - Shewanellaceae
Regulator type: Transcription factor
Regulation mode: activator (repressor)
Size: 2 genes in 2 operons
Method: comparative genomics reconstruction; positions are relative to the first gene's start codon

Regulated operons:
Operon norB
  Sites: GATTGTTTTAAAGACACAA at -190 (score 3.9); TAGTGTCATAAAAACAATA at -162 (score 4.9); AATTGTCATTATGACACTT at -144 (score 5.7); ACGTATCAAAAAGACACTC at -120 (score 4.1)
  norB (Sputw3181_0873): Nitric-oxide reductase (EC 1.7.99.7), quinol-dependent
Operon norR
  Site: CTGTGTCAATATCACAATT at -50 (score 4.6)
  norR (Sputw3181_0872): anaerobic nitric oxide reductase transcription regulator, Fis family
